Curated chemical-gene interactions, Comparative Toxicogenomics Database
Organism: Homo sapiens

The compound analog results in increased activity of protein mutant form:
- CFTR (PMID 15808474)

Compound: 1,2,3,4-tetrahydroisoquinoline-3-carboxylic acid (MeSH C078986)
